CLASRP: innate immunity interactions
Curated in InnateDB. Organism: Homo sapiens.

- VDR physically associates with CLASRP (physical association). two hybrid, PMID 15604093